MRPS7: pathway-derived functional interactions
Reactome functional interaction network. Organism: Homo sapiens.

MRPS7 acts on [catalysis, same complex, shared input] GADD45GIP1, MRPL1, MRPL10, MRPL11, MRPL12, MRPL13, MRPL14, MRPL15, MRPL16, MRPL17, MRPL18, MRPL19, MRPL2, MRPL20, MRPL21, MRPL22, MRPL23, MRPL24, MRPL27, MRPL28, MRPL3, MRPL30, MRPL32, MRPL33, MRPL34, MRPL35, MRPL36, MRPL37, MRPL38, MRPL39, MRPL4, MRPL40, MRPL41, MRPL42, MRPL43, MRPL44, MRPL45, MRPL46, MRPL47, MRPL48, MRPL49, MRPL50, MRPL51, MRPL52, MRPL53, MRPL54, MRPL55, MRPL57, MRPL58, MRPL9, OXA1L.
MRPS7 is functionally linked, without direction, to [same complex, shared input] GFM1, GFM2, MRRF, MTIF2, MTIF3, MTRF1L, TUFM.
MRPS7 is functionally linked, without direction, to [same complex] AURKAIP1, CHCHD1, DAP3, ERAL1, KGD4, MRPS10, MRPS11, MRPS12, MRPS14, MRPS15, MRPS16, MRPS17, MRPS18A, MRPS18B, MRPS18C, MRPS2, MRPS21, MRPS22, MRPS23, MRPS24, MRPS25, MRPS26, MRPS27, MRPS28, MRPS30, MRPS31, MRPS33, MRPS34, MRPS35, MRPS5, MRPS6, MRPS9, PTCD3.